# SMARCC2
Type: protein
Organism: Homo sapiens
Identifier: Q8TAQ2
Protein name: SWI/SNF complex subunit SMARCC2

Targets:
1. SMARCC2 is a component of Brain-specific SWI/SNF SMARCA2 variant (complex). PMID 11790558
2. SMARCC2 is a component of Brain-specific SWI/SNF SMARCA4 variant (complex). PMID 11790558
3. SMARCC2 is a component of Muscle cell-specific SWI/SNF ARID1A variant (complex). PMID 11073988
4. SMARCC2 is a component of Muscle cell-specific SWI/SNF ARID1B variant (complex). PMID 11073988
5. SMARCC2 is a component of Muscle cell-specific SWI/SNF SMARCA4 variant (complex). PMID 11073988
6. SMARCC2 is a component of Neural progenitor-specific SWI/SNF (complex). PMID 25195934
7. SMARCC2 is a component of SWI/SNF ACTL6A-ARID1A-SMARCA2 variant (complex). PMID 30397315
8. SMARCC2 is a component of SWI/SNF ACTL6B varian (complex). PMID 30397315
9. SMARCC2 is a component of SWI/SNF complex (complex). PMID 15627498